Ortholog: lipase ATG15
KEGG ortholog K17900
Symbol: ATG15, AUT5
EC: 3.1.1.3

[Reactions catalysed]
Triacylglycerol + H2O <=> 1,2-Diacyl-sn-glycerol + Fatty acid (R02250)
1,2-Diacyl-sn-glycerol + H2O <=> 1-Acylglycerol + Fatty acid (R02687)

[Pathways]
Glycerolipid metabolism (map00561)
Metabolic pathways (map01100)
Biosynthesis of secondary metabolites (map01110)
Autophagy - yeast (map04138)

[Modules]
Acylglycerol degradation (M00098)

[Functional classification]
KEGG Orthology (KO) > Brite Hierarchies > Protein families: genetic information processing > Membrane trafficking
KEGG Orthology (KO) > Brite Hierarchies > Protein families: genetic information processing > Mitochondrial biogenesis
Enzymes > 3. Hydrolases > 3.1  Acting on ester bonds > 3.1.1  Carboxylic-ester hydrolases > 3.1.1.3  triacylglycerol lipase
Membrane trafficking > Autophagy > Cytoplasm to vacuolar targeting (CVT) pathway > Other Cvt associated proteins
Mitochondrial biogenesis > Mitochondrial quality control factors > Mitophagy factors > Autophagy-related proteins

[Genes in model organisms]
Saccharomyces cerevisiae (budding yeast): ATG15
Schizosaccharomyces pombe (fission yeast): atg15

[Cross-references]
COG: COG5153
GO: 0004806

[References]
Epple UD et al. Aut5/Cvt17p, a putative lipase essential for disintegration of autophagic bodies inside the vacuole. J Bacteriol 183:5942-55 (2001) doi:10.1128/JB.183.20.5942-5955.2001
